# MARK3 (microtubule affinity regulating kinase 3)

Organism: Homo sapiens
Source: PhosphoSitePlus kinase-substrate dataset
Notation: residue and position, then seven residues on each side, with modifiable residues in lower case

Substrates (7):
- MEF2C (myocyte enhancer factor 2C): S222 GYGNPRNsPGLLVsP (in vitro)
- TNK1 (tyrosine kinase non receptor 1): S502 RMKGIsRsLEsVLsL (in vitro)
- FEZ1 (fasciculation and elongation protein zeta 1): S58 SEIISFKsMEDLVNE in FEZ (in vivo and in vitro)
- MARK3 (microtubule affinity regulating kinase 3): S601 SQTRsRGstNLFsKL (in vitro); S598 TPLSQTRsRGstNLF (in vitro); S606 RGstNLFsKLTSKLT (in vitro); T602 QTRsRGstNLFsKLT (in vitro)
- ARHGEF2 (Rho/Rac guanine nucleotide exchange factor 2): S151 LsLAksVsttNIAGH (in vivo and in vitro)
- CDC25C (cell division cycle 25C): S216 sGLyRsPsMPENLNR in M-inducer_phosp (in vitro)
- PPP1R2 (protein phosphatase 1 regulatory inhibitor subunit 2): S72 LMKIDEPstPyHSMM in IPP-2 (in vitro)
